MNXR160432: Phosphatidyl cholinephospho lipaseC(C18:1,C18:1)

Reaction: Diacylglycerol(plasmodium,C18:1,C18:1) + phosphocholine = Phosphatidyl choline(plasmodium,C18:1,C18:1) + H2O
Not balanced or not checked.

The same reaction in each source database:
- BiGG PCPLC_18_1_18_1 (Phosphatidyl cholinephospho lipaseC(C18:1,C18:1)): H+ + Choline phosphate C5H13NO4P + Diacylglycerol(plasmodium,C18:1,C18:1) = H2O H2O + Phosphatidyl choline(plasmodium,C18:1,C18:1)
